Automatic matches of the figure's words to Homo sapiens gene names (unchecked): PDPK1, STAT3, PPARGC1A, NRAS, FOXO1, PPARA, MAPK1, IL6, PRKCE, IKBKB, PIK3R1, PTEN, MAPK9

Caption: HOTAIR lncRNA-miRNA-mRNA Interactions. HOTAIR functions as a "molecular sponge" for miRNAs, modulating their inhibitory effects on the expression of target genes associated with insulin resistance and the insulin signaling pathway. IS - Insulin Sensitivity, IR - Insulin Resistance, IKBKB - Inhibitor of nuclear factor kappa B kinase subunit beta, MAPK1 - Mitogen-activated protein kinase 1, MAPK9 - Mitogen-activated protein kinase 9, PIK3R1 - Phosphoinositide-3-kinase regulatory subunit 1, PRKCE - Protein kinase C epsilon, PDPK1 - 3-phosphoinositide-dependent protein kinase 1, PPARGC1A - PPARG coactivator 1 alpha, FOXO1 - Forkhead box O1, IL6 - Interleukin 6, PPARA - Peroxisome proliferator-activated receptor alpha, PTEN - Phosphatase and tensin homolog, STAT3 - Signal transducer and activator of transcription 3, NRAS - NRAS proto-oncogene, NRAS - GTPase.
Paper: Circulating Levels of HOTAIR- lncRNA  Are Associated with Disease Progression and Clinical Parameters in Type 2 Diabetes Patients. Nafiseh Niknam, et al. Rep Biochem Mol Biol. 2023 Oct;12(3):448-457. PMC11015925, F4
Pathway figure: Circulating Levels of HOTAIR- lncRNA  Are Associated with Disease Progression and Clinical Parameters in Type 2 Diabetes Patients
